Organism: Candida glabrata CBS138
Source: YEASTRACT+
Targets: 1 genes: 1 with DNA binding evidence, 0 with expression evidence, 0 with both
Sign: positive means that the factor raises the gene's expression

DNA footprinting (direct evidence; PMID 19426114). Strain CBS138. Condition: Paraben stress. Genes positively regulated (1):
EPA6

DNA footprinting (direct evidence; PMID 19426114). Strain CBS138. Condition: Sorbic acid stress. Genes positively regulated (1):
EPA6

Regulon: MSS11 regulon
Systematic name: CAGL0F07667g
